Relations of Homo sapiens MTNR1B in Comparative Toxicogenomics Database, through Pathway Commons
Gene-to-gene relations here were derived automatically, often by joining two papers through a shared chemical. They need not mean that one gene acts on the other.

MTNR1B catalyses a step that precedes the step catalysed by CGA [PMID 19228890, 19603415, 19883722, 19921479, 20207350, 21642635 and 3 more]; CGB3 [PMID 20207350, 26049154, 26377646]; CGB5 [PMID 20207350, 26049154, 26377646]; CGB8 [PMID 20207350, 26049154, 26377646]; CYP3A4 [PMID 12401345, 16595712, 17084830, 19135037, 20207350, 20233841 and 16 more]; CYP3A5 [PMID 20207350, 26239802, 31102695, 34189909]; FLG [PMID 20207350, 30245359]; FSHB [PMID 15781295, 19587329, 20207350]; LHB [PMID 17579202, 19440488, 20207350, 22247282, 24398026, 24451217 and 3 more]; PRL [PMID 6643949, 20207350].
MTNR1B changes the state of AR [PMID 9705896, 12676605, 12970580, 14565775, 14628596, 15206167 and 13 more]; CXCL8 [PMID 20207350, 27239218]; ESR1 [PMID 11944962, 12676605, 19913605, 20207350, 29162470, 29625166]; ESR2 [PMID 19913605, 20207350, 31836225]; FSHB [PMID 15535423, 16318399, 20207350]; HSD11B1 [PMID 20207350, 25526675]; IGF1 [PMID 16368782, 20207350]; IGFBP3 [PMID 16368782, 20207350]; LHB [PMID 909588, 2685008, 15535423, 15572414, 16318399, 20207350]; NR3C2 [PMID 17105867, 20207350]; PGR [PMID 20207350, 25752796]; SHBG [PMID 20207350, 25349334]; SLC39A9 [PMID 20207350, 31152826]; TNF [PMID 20207350, 27239218]; TRAF6 [PMID 20207350, 29625166].
MTNR1B controls expression of TNF [PMID 26283214].
MTNR1B controls production of testosterone [PMID 20207350].
MTNR1B has its state changed by CYP1A1 [PMID 15720144, 35940284]; CYP1B1 [PMID 15720144, 15958554, 35940284]; CYP3A4 [PMID 24016712, 28027439].
MTNR1B is affected by 4,4'-sulfonyldiphenol [PMID 31601247]; CGP 52608 [PMID 28238834]; GTP [PMID 28027439]; Resveratrol; acenaphthenes; agomelatine; benzo[a]pyrene [PMID 27901495]; benzo[a]pyrene diol epoxide I [PMID 35940284]; carbaryl [PMID 28027439]; carbofuran [PMID 28027439]; chrysoeriol; cyclosporin A [PMID 27989131]; endocannabinoid [PMID 30102254]; fulvestrant [PMID 31601247]; melatonin; methotrexate [PMID 24449571]; pesticide [PMID 28396702]; valproic acid [PMID 29154799].
MTNR1B is in a complex with RORA; TOMM20.